Organism: Homo sapiens

Regulation collected from pathway and interaction resources:
- Binding partners, no direction known: TRMT112 [HINT, HuRI, IntAct; PMID 25851604, 29875412, 33961781, 34948388, 36321656, 32296183]

Intercellular roles and location: intracellular

Target: BUD23
Identifier: O43709
Protein name: 18S rRNA (guanine-N(7))-methyltransferase